conserved hypothetical protein (PA4336)

Organism: Pseudomonas aeruginosa PAO1
Location: Cytoplasmic
Specific function: hydrolase activity, acting on glycosyl bonds